Caption: Metabolism of sphingolipids. S1P is generated from sphingosine by sphingosine kinases (SphK) in the Catabolic pathway. SphK1 mainly exists in the cytosol and SphK2 exists in the nuclei and mitochondria. Ceramide is generated from sphingomyelin by sphingomyelinases (SMase) in the Sphingomyelin pathway, generated from dihydro‐ceramide by ceramide desaturase (DES) in the De novo pathway, and generated from sphingosine produced in the Salvage and the Catabolic pathways. A‐SMase, acid sphingomyelinase; C1P, ceramide‐1‐phosphate; C1PP, ceramide‐1‐phosphate phosphatase; CDase, ceramidase; CK, ceramide kinase; CS, ceramide synthase; DES, ceramide desaturase; KDS, keto‐dihydro‐sphingosine; S1P, sphingosine‐1‐phosphate; SM synthase, sphingomyelin synthase; SMase, sphingomyelinase; SphK, sphingosine kinase; SPP, sphingosine phosphatase; SPT, serine palmitoyl transferase
Paper: The role of sphingosine‐1‐phosphate in inflammation and cancer progression. Masayuki Nagahashi, et al. Cancer Sci. 2018 Dec;109(12):3671-3678. PMC6272099, F2
Pathway figure: Metabolism of sphingolipids
